Type: synthetic organic

Targets:
1. BLT1 receptor [LTB4R] (antagonist; pKi 6.6; human; PMID 1659282)
2. BLT2 receptor [LTB4R2] (antagonist, selective; pIC50 6.0-7.1; human; PMID 11278893, 1316967)

Ligand: LY255283